Regulator: NEAT1 (nuclear paraspeckle assembly transcript 1)
Species: Homo sapiens
Database: CollecTRI2
Regulator class: other regulator or complex
Content: signed links from curated resources and from text mining of abstracts (ExTRI2); counts in brackets are statements of an increase or a decrease

Repressed targets (1):
- CXCL8 (C-X-C motif chemokine ligand 8): TRRUST; PMID 24507715
